Riboflavin biosynthesis in Pelodictyon phaeoclathratiforme (strain DSM 5477 / BU-1)

Class: Cofactor biosynthesis

Sub-pathway: 2-hydroxy-3-oxobutyl phosphate from D-ribulose 5-phosphate
Step 1 of 1: Riboflavin biosynthesis protein RibBA, gene ribBA (Ppha_0726), UniProt B4SE30, EC 4.1.99.12, 3.5.4.25
  D-ribulose 5-phosphate = (2S)-2-hydroxy-3-oxobutyl phosphate + formate + H(+) [RHEA:18457]
  GTP + 4 H2O = 2,5-diamino-6-hydroxy-4-(5-phosphoribosylamino)-pyrimidine + formate + 2 phosphate + 3 H(+) [RHEA:23704]
  Cofactors: Mg(2+), Mn(2+), Zn(2+)
  Function: Catalyzes the conversion of D-ribulose 5-phosphate to formate and 3,4-dihydroxy-2-butanone 4-phosphate.
  Function: Catalyzes the conversion of GTP to 2,5-diamino-6-ribosylamino-4(3H)-pyrimidinone 5'-phosphate (DARP), formate and pyrophosphate.
  Evidence for the pathway: by sequence model

Sub-pathway: 5-amino-6-(D-ribitylamino)uracil from GTP
Step 1 of 4: Riboflavin biosynthesis protein RibBA, gene ribBA (Ppha_0726), UniProt B4SE30, EC 4.1.99.12, 3.5.4.25
  D-ribulose 5-phosphate = (2S)-2-hydroxy-3-oxobutyl phosphate + formate + H(+) [RHEA:18457]
  GTP + 4 H2O = 2,5-diamino-6-hydroxy-4-(5-phosphoribosylamino)-pyrimidine + formate + 2 phosphate + 3 H(+) [RHEA:23704]
  Cofactors: Mg(2+), Mn(2+), Zn(2+)
  Evidence for the pathway: by sequence model

Sub-pathway: riboflavin from 2-hydroxy-3-oxobutyl phosphate and 5-amino-6-(D-ribitylamino)uracil
Step 1 of 2: 6,7-dimethyl-8-ribityllumazine synthase, gene ribH (Ppha_2709), UniProt B4SGD1, EC 2.5.1.78
  (2S)-2-hydroxy-3-oxobutyl phosphate + 5-amino-6-(D-ribitylamino)uracil = 6,7-dimethyl-8-(1-D-ribityl)lumazine + phosphate + 2 H2O + H(+) [RHEA:26152]
  Function: Catalyzes the formation of 6,7-dimethyl-8-ribityllumazine by condensation of 5-amino-6-(D-ribitylamino)uracil with 3,4-dihydroxy-2-butanone 4-phosphate. This is the penultimate step in the biosynthesis of riboflavin.
  Evidence for the pathway: by sequence model
